Reactions and enzymes of one metabolic pathway
1. (1R,2R,4S)-menth-8-ene-1,2-diol + NAD+ = (1R,4S)-1-hydroxymenth-8-en-2-one + NADH + H+
   enzyme: limonene-1,2-diol dehydrogenase (EC 1.1.1.297)
   note: natural substrates
   ids: KEGG R09388; MetaCyc RXN-9948; BRENDA BR48901
2. (S)-Limonene + NADPH + Oxygen + H+ <=> (4S)-Limonene-1,2-epoxide + NADP+ + H2O
   enzyme: limonene 1,2-monooxygenase (EC 1.14.13.107)
   note: NADH (see R09385); natural substrates
   ids: KEGG R09389; MetaCyc RXN-9409
3. (S)-Limonene + NADH + H+ + Oxygen <=> (4S)-Limonene-1,2-epoxide + NAD+ + H2O
   enzyme: limonene 1,2-monooxygenase (EC 1.14.13.107)
   note: NADPH (see R09389); natural substrates
   ids: KEGG R09385; MetaCyc RXN-9409_WOP
4. (1R,4S)-1-Hydroxy-2-oxolimonene + NADPH + Oxygen + H+ <=> (4S)-7-Hydroxy-4-isopropenyl-7-methyl-2-oxo-oxepanone + NADP+ + H2O
   enzyme: monocyclic monoterpene ketone monooxygenase (EC 1.14.13.105); no enzyme assigned
   note: subsequently R09391; natural substrates
   ids: KEGG R09390; MetaCyc RXN-9416
5. (1R,2R,4S)-limonene-1,2-diol + mycofactocinone = (1R,4S)-1-hydroxymenth-8-en-2-one + mycofactocinol
   enzyme:  (EC 1.1.98)
   note: This reaction is different from EC 1.1.1.297, as it is caytalyzed by a |FRAME: CPLX-7608|, and does not require the presence of NAD+ |CITS: [10224006]|.; natural substrates
   ids: MetaCyc RXN-9411
6. (3S)-3-isopropenyl-6-oxoheptanoate + coenzyme A + ATP = (3S)-3-isopropenyl-6-oxoheptanoyl-CoA + ADP + phosphate
   enzyme:  (EC 6.2.1)
   note: natural substrates
   ids: MetaCyc RXN-9423
7. (4S)-Limonene-1,2-epoxide + H2O <=> (1R,2R,4S)-Limonene-1,2-diol
   enzyme: limonene-1,2-epoxide hydrolase (EC 3.3.2.8)
   note: Involved in the monoterpene degradation pathway of the actinomycete Rhodococcus erythropolis.  The enzyme hydrolyzes several alicyclic and 1-methyl-substituted epoxides, such as 1-methylcyclohexene oxide, indene oxide and cyclohexene oxide.  It differs from the previously described epoxide hydrolases (EC 3.3.2.3, EC 3.3.2.4, EC 3.3.2.6, and EC 3.3.2.7) as it is not inhibited by 2-bromo-4'-nitroacetophenone, diethyl pyrocarbonate, 4-fluorochalcone oxide or 1,10-phenanthroline.; natural substrates
   ids: KEGG R09387; MetaCyc RXN-9413
8. (4S)-7-Hydroxy-4-isopropenyl-7-methyl-2-oxo-oxepanone <=> (3S)-3-Isopropenyl-6-oxoheptanoate
   enzyme: monocyclic monoterpene ketone monooxygenase (EC 1.14.13.105);  (EC SPONTANEOUS)
   note: spontaneous (following R09390); natural substrates
   ids: KEGG R09391; MetaCyc RXN-9418
Gene names in square brackets are Swiss-Prot proteins with that EC number.

Pathway: limonene degradation II (L-limonene) (MetaCyc pathway; reactions matched in BKMS-react)